MNXR131186: inulinase

Reaction: beta-D-fructose + (2,1-beta-D-Fructosyl)n-1 = (2,1-beta-D-Fructosyl)n
Not balanced or not checked.
Compounds:
- beta-D-fructose (MNXM1364098; chebi:28645), C6H12O6, charge 0, SMILES OC[C@H]1O[C@](O)(CO)[C@@H](O)[C@@H]1O
- (2,1-beta-D-Fructosyl)n-1 (MNXM165266; sabiorkM:27513)
- (2,1-beta-D-Fructosyl)n (MNXM733769; sabiorkM:6551), C12H20O11*2, charge 0, SMILES [*]OCC1(OCC2(O[*])OC(CO)C(O)C2O)OC(CO)C(O)C1O
EC numbers: 3.2.1.7 (inulinase)

The same reaction in each source database:
- SABIO-RK 12246: (2,1-beta-D-Fructosyl)n = beta-D-Fructose + (2,1-beta-D-Fructosyl)n-1
